Reaction: 3''-dehydroisovitexin + H2O2 = isovitexin + O2
Mass and charge balanced.

The same reaction in each source database:
- MetaCyc: isovitexin + dioxygen => 3'-dehydroisovitexin + hydrogen peroxide
- Rhea: isovitexin + O2 = 3''-dehydroisovitexin + H2O2

Names: C-glycoside oxidase
EC numbers: 1.1.3.50 (C-glycoside oxidase)
Source identifiers: MetaCyc RXN-23818, Rhea 75263
MetaNetX MNXR202248
